trehalose degradation II (cytosolic)

Organisms with evidence: Apis mellifera, Escherichia coli K-12 substr. MG1655, Saccharomyces cerevisiae
Source: MetaCyc

Identifier: PWY0-1182
Pathway class: Trehalose Degradation
Part of: chitin biosynthesis
Linked pathways: α,α-trehalose -> trehalose biosynthesis I; β-D-glucose 6-phosphate -> glycolysis I (from glucose 6-phosphate)
Expected taxonomic range: Arthropoda; Fungi; Bacteria
Key reactions: trehalase
References: PMID 19725772, 2820965, 8892826, 15128531, 8444853, 1825082

Summary:
General Background

There are several alternative pathways for the degradation of trehalose. Depending on the organism, trehalose may enter the cell either through a permease, in which case it remains unmodified, or it may be transported by a phosphotransferase system (PTS), resulting in the phoshorylated trehalose-6-phosphate form. Degradation then proceeds by different mechanisms: Unmodified trehalose may be degraded by a hydrolyzing trehalase (see trehalose degradation II (trehalase)), or it may be split by the action of a trehalose phosphorylase (see trehalose degradation IV and trehalose degradation V). Likewise, trehalose-6-phosphate may be either hydrolyzed by trehalose-6-phosphate hydrolase (see trehalose degradation I (low osmolarity)) or it could be attacked by a trehalose-6-phosphate phosphorylase (see trehalose degradation III).

In insects, trehalose is produced from fat body glycogen and is released into the hemolymph. In many insects, trehalose serves as an extracellular source of sugar via the action of trehalase, an enzyme widely distributed in insect tissues (reviewed in [PMID 19725772]).

About This Pathway

Trehalase enzymes hydrolyze a molecule of α,α-trehalose into two molecules of β-D-glucopyranose.

Escherichia coli K-12 can grow with trehalose as the sole carbon source, and employs different pathways for its degradation under different osmolarity conditions. Under high osmotic conditions external trehalose is hydrolyzed by periplasmic trehalase (TreA) [PMID 2820965]. The resulting glucose molecules are then transported back into the cytoplasm through the glucose PTS [PMID 1825082] (see trehalose degradation VI (periplasmic)).

A second trehalase, the cytoplasmic trehalase (TreF), is active during the transition period between high and low osmolarity. As the cells are shifting their metabolism to adjust to low osmolarity, TreF removes the internal pool of trehalose. The relatively low enzymatic activity of TreF is low enough not to compromise the biosynthesis of trehalose during high osmolarity, yet is sufficient to degrade the accumulated trehalose after the return to normal conditions, when no more biosynthesis occurrs [PMID 8892826].

This trehalose degradation pathway is also used by the yeast Saccharomyces cerevisiae. This organism also has a cytoplasmic and a periplasmic trehalase enzymes [PMID 8444853]. Nth1p, the cytoplasmic enzyme, is required for the hydrolysis of intracellular trehalose, while Ath1p, the periplasmic enzyme, hydrolyzes extracellular trehalose [PMID 15128531].

Reactions in order:
1. α,α-trehalose + H2O => β-D-glucopyranose + α-D-glucopyranose (EC 3.2.1.28; TREHALA-RXN)
   enzyme: trehalase [Saccharomyces cerevisiae], encoded by NTH1 (YDR001C); inhibited by p-hydroxymercuribenzoate, EGTA, Hg2+, EDTA
   enzyme: trehalase [Escherichia coli], encoded by treA (b1197); inhibited by casuarine; located in periplasm (sensu Gram-negative Bacteria)
   enzyme: trehalase [Apis mellifera], encoded by LOC410795 (A8J4S9); inhibited by ammonium, K+, Na+, diethylpyrocarbonate, N,N,N',N'-tetramethylethylenediamine, 1-ethyl-3-(3-dimethylaminopropyl)-carbodiimide
   enzyme: trehalase [Saccharomyces cerevisiae], encoded by NTH2 (YBR001C), ATH1 (YPR026W)
   enzyme: trehalase [Escherichia coli], encoded by treF (b3519); located in cytosol
2. D-glucopyranose + ATP => D-glucopyranose 6-phosphate + ADP + H+ (EC 2.7.1.1, 2.7.1.2; GLUCOKIN-RXN)
   enzyme: glucokinase [Streptococcus mutans], encoded by glk (Q8DVE8); activated by Co2+ (allosteric), Mn2+ (allosteric); inhibited by β-D-glucose 6-phosphate (competitive), ADP (noncompetitive)
   enzyme: D-glucopyranose 6-kinase [Homo sapiens], encoded by HK3 (P52790), HK1 (P19367); located in membrane
   enzyme: glucokinase [Escherichia coli], encoded by glk (b2388); inhibited by D-glucosamine, phosphoenolpyruvate (competitive); located in cytosol
   enzyme: hexokinase [Arabidopsis thaliana], encoded by HXK2 (At2g19860), HXK1 (At4g29130)
   enzyme: glucokinase [Saccharomyces cerevisiae], encoded by GLK1 (YCL040W)
   enzyme: glucokinase [Thermotoga maritima], encoded by glk (TM_1469); activated by Co2+ (allosteric), Mn2+ (allosteric), Mg2+ (allosteric)
   enzyme: ATP:D-glucose 6-phosphotransferase [Nicotiana tabacum], encoded by Hxk2 (Q6Q8A5); located in chloroplast stroma
   enzyme: D-glucopyranose 6-kinase [Homo sapiens], encoded by HK2 (P52789); located in mitochondrial outer membrane
   enzyme: α-D-glucopyranose 6-kinase [Homo sapiens], encoded by HK2 (P52789); located in mitochondrial outer membrane
   enzyme: glucokinase [Homo sapiens], encoded by GCK (P35557)
   enzyme: α-D-glucopyranose 6-kinase [Homo sapiens], encoded by HK3 (P52790), HK1 (P19367); located in membrane
   enzyme: glucokinase [Giardia intestinalis], encoded by GL50803_8826 (E2RU42); inhibited by ADP (competitive), β-D-glucose 6-phosphate (competitive)
   enzyme: glucokinase [Bacillus subtilis], encoded by glcK (BSU24850); located in cytosol

Genes (17): NTH1, treA, LOC410795, NTH2, treF, ATH1, glk, HK3, HK1, HXK2, GLK1, Hxk2, HK2, GCK, GL50803_8826, HXK1, glcK
